MNXR153995: Formation of 3-Hydoxy-Suberyl Coa

Reaction: octanedioyl-CoA + O2 + H2O = (3S)-hydroxyoctanedioyl-CoA + H2O2
Mass and charge balanced.
Compounds:
- octanedioyl-CoA (MNXM1101921; chebi:76317), C29H43N7O19P3S, charge -5, SMILES CC(C)(COP(=O)([O-])OP(=O)([O-])OC[C@H]1O[C@@H](N2C=NC3=C2N=CN=C3N)[C@H](O)[C@@H]1OP(=O)([O-])[O-])[C@@H](O)C(=O)NCCC(=O)NCCSC(=O)CCCCCCC(=O)[O-]
- O2 (MNXM735438; chebi:15379), O2, charge 0, SMILES O=O
- H2O (WATER; mnx:WATER), H2O, charge 0, SMILES [H]O[H]
- (3S)-hydroxyoctanedioyl-CoA (MNXM146017; chebi:76333), C29H43N7O20P3S, charge -5, SMILES CC(C)(COP(=O)([O-])OP(=O)([O-])OC[C@H]1O[C@@H](N2C=NC3=C2N=CN=C3N)[C@H](O)[C@@H]1OP(=O)([O-])[O-])[C@@H](O)C(=O)NCCC(=O)NCCSC(=O)C[C@@H](O)CCCCC(=O)[O-]
- H2O2 (MNXM732620; chebi:16240), H2O2, charge 0, SMILES [H]OO[H]

The same reaction in each source database:
- BiGG 3OHSUBCOAx (Formation of 3-Hydoxy-Suberyl Coa): Hydrogen peroxide + 3-Hydoxy-Suberyl Coenzyme A = H2O H2O + O2 O2 + Suberyl-CoA; octadioyl-CoA
- VMH 3OHSUBCOAx: O2 + Water + suberylcoa => Hydrogen peroxide + 3-Hydoxy-Suberyl Coenzyme A
